EC 3.1.3.107: amicoumacin phosphatase (BRENDA)

Protein in Bacillus pumilus: studied in [Terekhov 2018]
Natural substrates and products in Bacillus pumilus: amicoumacin A + phosphate -> amicoumacin A 2-phosphate + H2O [Terekhov 2018]
Cloning in Bacillus pumilus: expressed in Bacillus subtilis strain 168 and Escherichia coli BL21(DE3) cells [Terekhov 2018]
Names used in Bacillus pumilus: amiO [Terekhov 2018]

Protein in Bacillus pumilus 124: studied in [Terekhov 2018]
Natural substrates and products in Bacillus pumilus 124: amicoumacin A + phosphate -> amicoumacin A 2-phosphate + H2O [Terekhov 2018]

References:
[Terekhov 2018] Terekhov, S.S.; Smirnov, I.V.; Malakhova, M.V.; Samoilov, A.E.; Manolov, A.I.; Nazarov, A.S.; Danilov, D.V.; Dubiley, S.A.; Osterman, I.A.; Rubtsova, M.P.; Kostryukova, E.S.; Ziganshin, R.H.; Kornienko, M.A.; Vanyushkina, A.A.; Bukato, O.N.; Ilina, E.N.; Vlasov, V.V.; Severinov, K.V.; Gabibov, A.G.; Altman, S. Ultrahigh-throughput functional profiling of microbiota communities (2018), Proc. Natl. Acad. Sci. USA, 115, 9551-9556.